Organism: Rickettsia typhi (strain ATCC VR-144 / Wilmington)

Member: S-adenosylmethionine:tRNA ribosyltransferase-isomerase, gene queA (RT0204), UniProt Q68XF6, EC 2.4.99.17
  7-aminomethyl-7-carbaguanosine(34) in tRNA + S-adenosyl-L-methionine = epoxyqueuosine(34) in tRNA + adenine + L-methionine + 2 H(+) [RHEA:32155]
  Location: Cytoplasm
  Function: Transfers and isomerizes the ribose moiety from AdoMet to the 7-aminomethyl group of 7-deazaguanine (preQ1-tRNA) to give epoxyqueuosine (oQ-tRNA).
  Evidence for the pathway: by sequence model
Member: NADPH-dependent 7-cyano-7-deazaguanine reductase, gene queF (RT0060), UniProt Q68XU6, EC 1.7.1.13
  7-aminomethyl-7-carbaguanine + 2 NADP(+) = 7-cyano-7-carbaguanine + 2 NADPH + 3 H(+) [RHEA:13409]
  Location: Cytoplasm
  Evidence for the pathway: by sequence model
Member: Queuine tRNA-ribosyltransferase, gene tgt (RT0707), UniProt Q68W26, EC 2.4.2.29
  7-aminomethyl-7-carbaguanine + guanosine(34) in tRNA = 7-aminomethyl-7-carbaguanosine(34) in tRNA + guanine [RHEA:24104]
  Cofactors: Zn(2+)
  Function: Catalyzes the base-exchange of a guanine (G) residue with the queuine precursor 7-aminomethyl-7-deazaguanine (PreQ1) at position 34 (anticodon wobble position) in tRNAs with GU(N) anticodons (tRNA-Asp, -Asn, -His and -Tyr). Catalysis occurs through a double-displacement mechanism. The nucleophile active site attacks the C1' of nucleotide 34 to detach the guanine base from the RNA, forming a covalent enzyme-RNA intermediate. The proton acceptor active site deprotonates the incoming PreQ1, allowing a nucleophilic attack on the C1' of the ribose to form the product. After dissociation, two additional enzymatic reactions on the tRNA convert PreQ1 to queuine (Q), resulting in the hypermodified nucleoside queuosine (7-(((4,5-cis-dihydroxy-2-cyclopenten-1-yl)amino)methyl)-7-deazaguanosine).
  Evidence for the pathway: by sequence model

Pathway: tRNA-queuosine biosynthesis (trna modification) in Rickettsia typhi (strain ATCC VR-144 / Wilmington).
